MNXR129450: amidase

Reaction: benzamide (MNXM1092627) + H(+) (MNXM1) + hydroxylamine (MNXM730229) = Benzoylhydroxamic acid (MNXM167156) + NH4(+) (MNXM729302)
Mass and charge balanced.
Compounds:
- benzamide (MNXM1092627; chebi:28179), C7H7NO, charge 0, SMILES NC(=O)C1=CC=CC=C1
- H(+) (MNXM1; mnx:PROTON), H, charge 1, SMILES [H+]
- hydroxylamine (MNXM730229; chebi:15429), H3NO, charge 0, SMILES [H]ON([H])[H]
- Benzoylhydroxamic acid (MNXM167156; sabiorkM:24993), C7H7NO2, charge 0, SMILES ON=C(O)C1=CC=CC=C1
- NH4(+) (MNXM729302; chebi:28938), H4N, charge 1, SMILES [H][N+]([H])([H])[H]
EC numbers: 3.5.1.4 (amidase)

The same reaction in each source database:
- SABIO-RK 10111: Hydroxylamine + Benzamide = NH3 + Benzoylhydroxamic acid
